glucosamine-1-phosphate N-acetyltransferase
KEGG ortholog K28192
Symbol: glmU
EC: 2.3.1.157

[Reactions catalysed]
- Acetyl-CoA + alpha-D-Glucosamine 1-phosphate <=> CoA + N-Acetyl-alpha-D-glucosamine 1-phosphate (R05332)

[Pathways]
- Amino sugar and nucleotide sugar metabolism (map00520)
- Metabolic pathways (map01100)
- Biosynthesis of nucleotide sugars (map01250)

[Modules]
- UDP-GlcNAc biosynthesis, prokaryotes, Fru-6P => UDP-GlcNAc (M00909)

[Functional classification]
- Enzymes > 2. Transferases > 2.3  Acyltransferases > 2.3.1  Transferring groups other than aminoacyl groups > 2.3.1.157  glucosamine-1-phosphate N-acetyltransferase

[Cross-references]
- COG: COG1207
- GO: 0019134

[References]
- Green OM et al. Inhibitors of acetyltransferase domain of N-acetylglucosamine-1-phosphate-uridyltransferase/glucosamine-1-phosphate-acetyltransferase  (GlmU). Part 1: Hit to lead evaluation of a novel arylsulfonamide series. Bioorg Med Chem Lett 22:1510-9 (2012) doi:10.1016/j.bmcl.2012.01.016
